Hypoxia-inducible factor 1-alpha inhibitor (gene HIF1AN, UniProt Q9NWT6, HMDBP01023, locus 10q24); also called FIH-1, Factor inhibiting HIF-1, Hypoxia-inducible factor asparagine hydroxylase

Organism: Homo sapiens
EC: 1.14.11.30, 1.14.11.n4
Location: Nucleus (Potential)
General function: Involved in metal ion binding
Specific function: Hydroxylates HIF-1 alpha at 'Asp-803' in the C-terminal transactivation domain (CAD). Functions as an oxygen sensor and, under normoxic conditions, the hydroxylation prevents interaction of HIF-1 with transcriptional coactivators including Cbp/p300-interacting transactivator. Involved in transcriptional repression through interaction with HIF1A, VHL and histone deacetylases. Hydroxylates specific Asn residues within ankyrin repeat domains (ARD) of NFKB1, NFKBIA, NOTCH1, ASB4, PPP1R12A and several other ARD-containing proteins. Also hydroxylates Asp and His residues within ARDs of ANK1 and TNKS2, respectively. Negatively regulates NOTCH1 activity, accelerating myogenic differentiation. Positively regulates ASB4 activity, promoting vascular differentiation.
Domains: Cupin_4 (PF08007)

Reactions:
Hypoxia-inducible factor-L-asparagine + Oxoglutaric acid + Oxygen = hypoxia-inducible factor-(3S)-3-hydroxy-L-asparagine + Succinic acid + CO(2) (experimental data)
Ankyrin-repeat-L-histidine + Oxoglutaric acid + Oxygen = ankyrin-repeat-(3S)-3-hydroxy-L-histidine + Succinic acid + CO(2) (experimental data)

Pathways:
Glutaminolysis and Cancer (SMP02298)

Associated metabolites:
Fe2+; Oxoglutaric acid; Succinic acid; Oxygen; Carbon dioxide; D-Tartaric acid

Gene Ontology:
Biological process: transcription, DNA-dependent; peptidyl-aspartic acid hydroxylation; negative regulation of Notch signaling pathway; negative regulation of transcription from RNA polymerase II promoter in response to hypoxia; peptidyl-asparagine hydroxylation; peptidyl-histidine hydroxylation; positive regulation of myoblast differentiation; positive regulation of vasculogenesis
Cellular component: cytosol; nucleus; perinuclear region of cytoplasm
Molecular function: carboxylic acid binding; zinc ion binding; protein homodimerization activity; cofactor binding; iron ion binding; oxidoreductase activity, acting on single donors with incorporation of molecular oxygen, incorporation of two atoms of oxygen; oxygen sensor activity; peptidyl-asparagine 3-dioxygenase activity; peptidyl-histidine dioxygenase activity

References:
PMID 14702039, PMID 15489334, PMID 19413330, PMID 15164054, PMID 17974005, PMID 11641274, PMID 12080085, PMID 12042299, PMID 12432100, PMID 12446723